Inhibition of the CARD8 inflammasome by DPP8 and DPP9 and indirect inhibition by PEPD and XPNPEP1 (Human)
Organism: Homo sapiens
Type: Gene Ontology causal activity model
Gene products: CARD8, DPP8, DPP9, PEPD, XPNPEP1

Activities in causal order:
1. dipeptidyl-peptidase activity, enabled by DPP9 [direct assay: PMID 31525884]
   occurs in: cytosol [PMID 15245913]
   part of: negative regulation of programmed cell death [PMID 31525884]
   small-molecule inhibitor (-): Val-boroPro(1+)
   directly negatively regulates (-) step 5 (CARD8 molecular condensate scaffold activity) [direct assay: PMID 31525884]

2. dipeptidyl-peptidase activity, enabled by DPP8 [direct assay: PMID 32796818]
   occurs in: cytoplasm [PMID 12534281]
   part of: negative regulation of programmed cell death [PMID 32796818]
   small-molecule inhibitor (-): Val-boroPro(1+)
   directly negatively regulates (-) step 5 (CARD8 molecular condensate scaffold activity) [direct assay: PMID 32796818]

3. metalloaminopeptidase activity, enabled by XPNPEP1 [direct assay: PMID 35165443]
   occurs in: cytosol [PMID 11106490]
   part of: negative regulation of programmed cell death [PMID 35165443]
   is causally upstream of, negative effect (-) step 5 (CARD8 molecular condensate scaffold activity) [direct assay: PMID 35165443]

4. proline dipeptidase activity, enabled by PEPD [direct assay: PMID 35165443]
   part of: negative regulation of programmed cell death [PMID 35165443]
   is causally upstream of, negative effect (-) step 5 (CARD8 molecular condensate scaffold activity) [direct assay: PMID 35165443]

5. molecular condensate scaffold activity, enabled by CARD8 [direct assay: PMID 33053349]
   occurs in: cytoplasm [PMID 24517500]
   part of: CARD8 inflammasome complex assembly [PMID 33053349]